Pathway figure: Malignant pleural mesothelioma disease progression
Paper: Heterogeneous Contributing Factors in MPM Disease Development and Progression: Biological Advances and Clinical Implications. Bhairavi Tolani, et al. Int J Mol Sci. 2018 Jan;19(1):238. PMC5796186, Figure 1
Automatic matches of the figure's words to Homo sapiens gene names (unchecked): CDKN2A, NF2, BAP1, PORCN, IH, SMO, PTCH1, SUFU, DCAF1, CTNNB1, GLI3, LATS1, LATS2, CD44, FAT4

Caption: Heterogeneous contributing factors in MPM disease progression. (A) The MPM genomic landscape is dominated by frequent gene inactivation in CDKN2A, NF2 and BAP1. (B) Several stem cellular signaling pathways, such as Hedgehog (Hh), Wnt/β-catenin, Hippo/YAP and Notch have been implicated in MPM pathobiology. (1) Hh ligands (DH, IH, and HH) bind patched (PTCH1) to relive inhibition of Smoothened (SMO) and this activates the Hh signaling pathway, via transcriptional activation of glioma-associated protein (Gli) factors; in the inactive state, Gli3 gets degraded when suppressor of fused homolog (Sufu) is inhibited. (2) Protein-serine O-palmitoleoyltransferase porcupine (PORCN) is required for efficient binding of Wnt ligands to cell-surface Frizzled (Fzd) receptors and to LRP5/6 which signals to the Dishevelled (Dvl) proteins. This causes an accumulation of β-catenin in the cytoplasm, followed by nuclear translocation and activation of transcription factors. (3) Hippo signaling consists of a cascade of kinases, which ultimately phosphorylate and activate serine/threonine-protein kinase (LATS)1/2 to inhibit two major downstream effectors of the Hippo pathway—YAP and Tafazzin (TAZ)—to stymie signaling (protein degradation). However, in NF2-mutant tumors, NAE activates CRL4DCAF1 and thus sustains tumor growth. (4) The Notch pathway can be activated by CK2α and when the Notch transmembrane receptors bind to a Notch ligand, a cascade of events promote gene transcription via γ secretase. Therapeutics (red) to target these pathway components have been developed for Smoothened (Vismodegib), Gli (GLI-I, GANT61), PORCN (LGK-974), NAE (MLN-4924) and CK2α (CX-4945 and CIGB-300). Arrows indicate interaction or activating effect and T-bars indicate inhibition. Green arrows indicate cross-talk between pathways.
